MNXR171084: reaction in the MetaNetX namespace

Reaction: N-hexadecanoylsphing-4-enine + 25-substituted-cholesteryl beta-D-glucoside = beta-D-glucosyl-(1<->1')-N-hexadecanoylsphing-4-enine + 25-substituted-cholesterol
Not balanced or not checked.
Compounds:
- N-hexadecanoylsphing-4-enine (MNXM1371309; chebi:72959), C34H67NO3, charge 0, SMILES CCCCCCCCCCCCC/C=C/[C@@H](O)[C@H](CO)NC(=O)CCCCCCCCCCCCCCC
- 25-substituted-cholesteryl beta-D-glucoside (MNXM742967; chebi:142576), C32H53O6*, charge 0, SMILES [*]C(C)CCC[C@@H](C)[C@H]1CC[C@H]2[C@@H]3CC=C4C[C@@H](O[C@@H]5O[C@H](CO)[C@@H](O)[C@H](O)[C@H]5O)CC[C@]4(C)[C@H]3CC[C@]12C
- beta-D-glucosyl-(1<->1')-N-hexadecanoylsphing-4-enine (MNXM55041; chebi:84716), C40H77NO8, charge 0, SMILES CCCCCCCCCCCCC/C=C/[C@@H](O)[C@H](CO[C@@H]1O[C@H](CO)[C@@H](O)[C@H](O)[C@H]1O)NC(=O)CCCCCCCCCCCCCCC
- 25-substituted-cholesterol (MNXM742966; chebi:142575), C26H43O*, charge 0, SMILES [*]C(C)CCC[C@@H](C)[C@H]1CC[C@H]2[C@@H]3CC=C4C[C@@H](O)CC[C@]4(C)[C@H]3CC[C@]12C

The same reaction in each source database:
- Rhea 58296: beta-D-glucosyl-(1<->1')-N-hexadecanoylsphing-4-enine + 25-substituted-cholesterol = 25-substituted-cholesteryl beta-D-glucoside + N-hexadecanoylsphing-4-enine
